Outer capsid protein VP4 (UniProt P12976, HMDBP14397); also called Hemagglutinin

Organism: Simian rotavirus A/SA11-both
Specific function: Spike-forming protein that mediates virion attachment to the host epithelial cell receptors and plays a major role in cell penetration, determination of host range restriction and virulence. Rotavirus attachment and entry into the host cell probably involves multiple sequential contacts between the outer capsid proteins VP4 and VP7, and the cell receptors. It is subsequently lost, together with VP7, following virus entry into the host cell. Following entry into the host cell, low intracellular or intravesicular Ca(2+) concentration probably causes the calcium-stabilized VP7 trimers to dissociate from the virion. This step is probably necessary for the membrane-disrupting entry step and the release of VP4, which is locked onto the virion by VP7. During the virus exit from the host cell, VP4 seems to be required to target the newly formed virions to the host cell lipid rafts.Forms the spike 'foot' and 'body' and acts as a membrane permeabilization protein that mediates release of viral particles from endosomal compartments into the cytoplasm. During entry, the part of VP5* that protrudes from the virus folds back on itself and reorganizes from a local dimer to a trimer. This reorganization may be linked to membrane penetration by exposing VP5* hydrophobic region. In integrin-dependent strains, VP5* targets the integrin heterodimer ITGA2/ITGB1 for cell attachment.Forms the head of the spikes and mediates the recognition of specific host cell surface glycans. It is the viral hemagglutinin and an important target of neutralizing antibodies. In sialic acid-dependent strains, VP8* binds to host cell sialic acid, most probably a ganglioside, providing the initial contact. In some other strains, VP8* mediates the attachment to histo-blood group antigens (HBGAs) for viral entry.
Domains: Rota_VP4_MID (PF17477), VP4_helical (PF17478), VP4_haemagglut (PF00426)

Gene Ontology:
Biological process: virion attachment to host cell; permeabilization of host organelle membrane involved in viral entry into host cell; viral entry via permeabilization of inner membrane
Cellular component: membrane; host cell plasma membrane; viral outer capsid; host cell endoplasmic reticulum-Golgi intermediate compartment; host cell rough endoplasmic reticulum; host cytoskeleton

References:
PMID 16298987, PMID 2538804, PMID 12941907